Curated chemical-gene interactions, Comparative Toxicogenomics Database (part 34 of 50)
Organism: Mus musculus

- 8-oxoberberine inhibits the reaction [[the compound co-treated with Galactosamine] results in increased expression of TNF protein] (PMID 35691465)
- [aceclofenac co-treated with the compound] results in increased secretion of TNF protein (PMID 17328244)
- Acetaminophen affects the reaction [the compound results in increased secretion of TNF protein] (PMID 9281604)
- acetovanillone inhibits the reaction [the compound results in increased expression of TNF protein] (PMID 15795323)
- Acetylcysteine inhibits the reaction [azoxystrobin inhibits the reaction [the compound results in increased secretion of TNF protein]] (PMID 33226166)
- Acetylcysteine inhibits the reaction [iprodione inhibits the reaction [the compound results in increased secretion of TNF protein]] (PMID 33226166)
- Acetylcysteine inhibits the reaction [the compound results in increased expression of TNF mRNA] (PMID 23268108)
- Acetylcysteine inhibits the reaction [the compound results in increased expression of TNF protein] (PMID 15601679, 15795323)
- Acetylcysteine inhibits the reaction [manganese chloride promotes the reaction [the compound results in increased expression of TNF protein]] (PMID 15601679)
- [Acetylcysteine results in decreased abundance of Reactive Oxygen Species] inhibits the reaction [the compound promotes the reaction [Polystyrenes results in increased expression of TNF mRNA]] (PMID 35833596)
- [Acetylcysteine results in decreased abundance of Reactive Oxygen Species] inhibits the reaction [the compound promotes the reaction [Polystyrenes results in increased expression of TNF protein]] (PMID 35833596)
- [Acetylcysteine results in decreased abundance of Reactive Oxygen Species] inhibits the reaction [Polystyrenes promotes the reaction [the compound results in increased expression of TNF mRNA]] (PMID 35833596)
- [Acetylcysteine results in decreased abundance of Reactive Oxygen Species] inhibits the reaction [Polystyrenes promotes the reaction [the compound results in increased expression of TNF protein]] (PMID 35833596)
- Acetylmuramyl-Alanyl-Isoglutamine promotes the reaction [the compound results in increased expression of TNF protein] (PMID 19897531)
- Adenylate Cyclase Toxin inhibits the reaction [the compound results in increased expression of TNF protein] (PMID 14977963)
- [aflatoxin B2 co-treated with Aflatoxin B1] inhibits the reaction [the compound results in increased secretion of TNF protein] (PMID 22445859)
- [aflatoxin G1 co-treated with Aflatoxin B1] inhibits the reaction [the compound results in increased secretion of TNF protein] (PMID 22445859)
- aflatoxin G1 inhibits the reaction [the compound results in increased secretion of TNF protein] (PMID 22445859)
- AICA ribonucleotide inhibits the reaction [the compound results in increased expression of TNF protein] (PMID 22025971)
- [[Air Pollutants results in increased abundance of Particulate Matter] which co-treated with the compound] results in increased expression of TNF protein (PMID 35098763)
- alachlor promotes the reaction [the compound results in increased expression of TNF protein] (PMID 15256756)
- alisol B 23-acetate inhibits the reaction [the compound results in increased expression of and results in increased secretion of TNF protein] (PMID 31707400)
- Alitretinoin inhibits the reaction [the compound results in increased secretion of TNF protein] (PMID 16303184)
- alloin inhibits the reaction [the compound results in increased expression of TNF protein] (PMID 30769049)
- allylpyrocatechol inhibits the reaction [the compound results in increased expression of TNF mRNA] (PMID 18602073)
- alpha-chaconine inhibits the reaction [the compound results in increased expression of TNF mRNA] (PMID 25913072)
- alpha-chaconine inhibits the reaction [the compound results in increased expression of TNF protein] (PMID 25913072)
- alpha-conotoxin PnIA analog promotes the reaction [the compound results in increased expression of TNF mRNA] (PMID 35323499)
- alpha-Tocopherol inhibits the reaction [the compound results in increased secretion of TNF protein] (PMID 15630180)
- alvocidib inhibits the reaction [the compound results in increased expression of TNF protein] (PMID 21204955)
- AM 281 promotes the reaction [the compound results in increased expression of TNF protein] (PMID 29906493)
- amyrone inhibits the reaction [the compound results in increased expression of TNF protein] (PMID 26271896)
- anemoside B4 inhibits the reaction [the compound results in increased expression of TNF protein] (PMID 34051206)
- Anthocyanins inhibits the reaction [the compound results in increased expression of TNF] (PMID 18720166)
- Anti-Inflammatory Agents inhibits the reaction [the compound results in increased expression of TNF mRNA] (PMID 24304388)
- apigenin-6,8-di-C-glycopyranoside inhibits the reaction [the compound results in increased secretion of TNF protein] (PMID 21608987, 31350693)
- Aporphines inhibits the reaction [the compound results in increased expression of TNF mRNA] (PMID 8186192)
- Aporphines inhibits the reaction [the compound results in increased expression of TNF protein] (PMID 8186192)
- aristolochic acid I inhibits the reaction [the compound results in increased expression of TNF mRNA] (PMID 21291967)
- arvelexin analog inhibits the reaction [the compound results in increased expression of TNF mRNA] (PMID 25451575)
- arvelexin analog inhibits the reaction [the compound results in increased secretion of TNF protein] (PMID 25451575)
- asarone inhibits the reaction [the compound results in increased expression of TNF mRNA] (PMID 25066769)
- asperuloside inhibits the reaction [the compound results in increased secretion of TNF protein] (PMID 16508180)
- asperulosidic acid analog inhibits the reaction [the compound results in increased secretion of TNF protein] (PMID 16508180)
- [Aspirin co-treated with the compound] results in increased secretion of TNF protein (PMID 17328244)
- Aspirin inhibits the reaction [the compound results in increased expression of TNF mRNA] (PMID 9281604)
- Aspirin inhibits the reaction [the compound results in increased secretion of TNF protein] (PMID 16415877, 9281604)
- astragalin inhibits the reaction [the compound results in increased expression of TNF mRNA] (PMID 22210036)
- Auranofin inhibits the reaction [the compound results in increased expression of TNF mRNA] (PMID 10820281)
- aureusidin inhibits the reaction [the compound results in increased expression of TNF mRNA] (PMID 31790703)
- aureusidin inhibits the reaction [the compound results in increased secretion of TNF protein] (PMID 31790703)
- azoxystrobin inhibits the reaction [the compound results in increased secretion of TNF protein] (PMID 33226166)
- baicalein inhibits the reaction [the compound results in increased expression of TNF mRNA] (PMID 38664950)
- bardoxolone methyl promotes the reaction [the compound results in increased expression of and results in increased secretion of TNF protein] (PMID 26918785)
- bardoxolone methyl promotes the reaction [the compound results in increased expression of TNF mRNA] (PMID 26918785)
- Bee Venoms inhibits the reaction [the compound results in increased expression of TNF mRNA] (PMID 17570326)
- Benzene promotes the reaction [the compound results in increased secretion of TNF protein] (PMID 1561635)
- [Benzo(a)pyrene co-treated with the compound] results in increased expression of TNF mRNA (PMID 17275222)
- benzyloxycarbonylleucyl-leucyl-leucine aldehyde inhibits the reaction [the compound results in increased expression of TNF mRNA] (PMID 12185005)
- Berberine inhibits the reaction [[the compound co-treated with Galactosamine] results in increased expression of TNF mRNA] (PMID 35691465)
- Berberine inhibits the reaction [[the compound co-treated with Galactosamine] results in increased expression of TNF protein] (PMID 35691465)
- Berberine inhibits the reaction [the compound results in increased expression of TNF mRNA] (PMID 21867779)
- beta Carotene promotes the reaction [the compound results in increased secretion of TNF protein] (PMID 19135038)
- beta-ionone inhibits the reaction [the compound results in increased expression of TNF mRNA] (PMID 23268108)
- beta-ionone inhibits the reaction [the compound results in increased secretion of TNF protein] (PMID 23268108)
- Bile Acids and Salts analog inhibits the reaction [the compound results in increased secretion of TNF protein] (PMID 32738331)
- bisdemethoxycurcumin inhibits the reaction [the compound results in increased secretion of TNF protein] (PMID 38056805)
- bisphenol A diglycidyl ether inhibits the reaction [the compound results in increased expression of TNF protein] (PMID 11991651)
- Buthionine Sulfoximine inhibits the reaction [manganese chloride promotes the reaction [the compound results in increased expression of TNF protein]] (PMID 15601679)
- Butylated Hydroxyanisole inhibits the reaction [the compound results in increased expression of TNF mRNA] (PMID 8186192)
- butylbenzyl phthalate inhibits the reaction [the compound results in increased expression of TNF protein] (PMID 15256756)
- butyloxycarbonyl-phenylalanyl-leucyl-phenylalanyl-leucyl-phenylalanine inhibits the reaction [lipoxin A4 inhibits the reaction [the compound results in increased expression of TNF mRNA]] (PMID 21831303)
- butyloxycarbonyl-phenylalanyl-leucyl-phenylalanyl-leucyl-phenylalanine inhibits the reaction [lipoxin A4 inhibits the reaction [the compound results in increased secretion of TNF protein]] (PMID 21831303)
- [Cadmium co-treated with the compound] results in increased expression of TNF mRNA (PMID 7676455)
- Cadmium inhibits the reaction [the compound results in increased expression of TNF mRNA] (PMID 26363317)
- Cadmium inhibits the reaction [the compound results in increased expression of TNF protein] (PMID 27496894)
- Cadmium inhibits the reaction [the compound results in increased secretion of TNF protein] (PMID 26363317)
- caffeic acid inhibits the reaction [the compound results in increased secretion of TNF protein] (PMID 31306686)
- Caffeine inhibits the reaction [the compound results in increased expression of TNF mRNA] (PMID 22974838)
- Caffeine inhibits the reaction [the compound results in increased secretion of TNF protein] (PMID 22974838)
- camostat inhibits the reaction [the compound results in increased expression of TNF protein] (PMID 20023007)
- Cannabidiol inhibits the reaction [the compound results in increased expression of TNF protein] (PMID 32345916)
- Cannabidiol inhibits the reaction [the compound results in increased secretion of TNF protein] (PMID 32345916)
- Carbenoxolone inhibits the reaction [the compound results in increased expression of TNF mRNA] (PMID 27523796)
- cardamonin inhibits the reaction [the compound results in increased secretion of TNF protein] (PMID 22696397)
- carnosol inhibits the reaction [the compound results in increased expression of TNF protein] (PMID 23942037)
- Carticaine inhibits the reaction [the compound results in increased expression of TNF protein] (PMID 32687258)
- carveol inhibits the reaction [the compound results in increased expression of TNF mRNA] (PMID 37967808)
- catalpol inhibits the reaction [the compound results in increased expression of TNF protein] (PMID 37436358)
- catechol inhibits the reaction [the compound results in increased expression of TNF mRNA] (PMID 18499097)
- catechol inhibits the reaction [the compound results in increased expression of TNF protein] (PMID 18499097)
- Cathelicidins inhibits the reaction [[Shiga Toxin 2 co-treated with the compound] results in increased expression of TNF mRNA] (PMID 21731756)
- celastrol inhibits the reaction [the compound results in increased expression of TNF mRNA] (PMID 31901889)
- CGP 57380 inhibits the reaction [the compound results in increased expression of TNF mRNA] (PMID 18032482)
- CGP 57380 inhibits the reaction [the compound results in increased expression of TNF protein] (PMID 16431125, 18032482)
- chaetoglobosins inhibits the reaction [the compound results in increased expression of TNF mRNA] (PMID 33285210)
- chaetoglobosins inhibits the reaction [the compound results in increased expression of TNF protein] (PMID 33285210)
- Chalcone analog inhibits the reaction [the compound results in increased expression of TNF mRNA] (PMID 22155221)
- Chalcone analog inhibits the reaction [the compound results in increased expression of TNF protein] (PMID 22155221)
- Chalcones inhibits the reaction [the compound results in increased expression of TNF] (PMID 18720166)
- Chlorogenic Acid inhibits the reaction [the compound results in increased secretion of TNF protein] (PMID 31306686)
- Chloroquine inhibits the reaction [the compound results in increased expression of TNF mRNA] (PMID 8244452)
- Cholecalciferol inhibits the reaction [the compound results in increased expression of TNF mRNA] (PMID 16142846)
- Chromium Alloys promotes the reaction [the compound results in increased secretion of TNF protein] (PMID 10602080)
- chrysin inhibits the reaction [the compound results in increased secretion of TNF protein] (PMID 16934226)
- Cilostazol inhibits the reaction [the compound results in increased expression of TNF protein] (PMID 21256160)
- cinnamaldehyde inhibits the reaction [the compound results in increased expression of TNF mRNA] (PMID 20467561)
- ciprofibrate inhibits the reaction [the compound results in increased secretion of TNF protein] (PMID 15968640)
- cirsimarin inhibits the reaction [the compound results in increased secretion of TNF mRNA] (PMID 30053449)
- cirsimarin inhibits the reaction [the compound results in increased secretion of TNF protein] (PMID 30053449)
- [Cisplatin co-treated with the compound] results in increased expression of TNF protein (PMID 21148032)
- Citrinin inhibits the reaction [the compound results in increased expression of TNF mRNA] (PMID 22771370)
- Citrinin inhibits the reaction [the compound results in increased expression of TNF protein] (PMID 22771370)
- Clopidogrel inhibits the reaction [the compound results in increased expression of TNF protein] (PMID 30537341)
- coagulin-L inhibits the reaction [the compound results in increased expression of TNF protein] (PMID 27568862)
- coagulin-L inhibits the reaction [the compound results in increased secretion of TNF protein] (PMID 27568862)
- cobaltiprotoporphyrin inhibits the reaction [Ethanol promotes the reaction [the compound results in increased expression of TNF mRNA]] (PMID 20052772)
- cobaltiprotoporphyrin inhibits the reaction [[the compound co-treated with Galactosamine] results in increased expression of TNF mRNA] (PMID 15486963)
- cobaltiprotoporphyrin inhibits the reaction [[the compound co-treated with Galactosamine] results in increased expression of TNF protein] (PMID 15486963)
- cobaltiprotoporphyrin inhibits the reaction [the compound results in increased expression of TNF mRNA] (PMID 25171655, 33049506)
- cobaltiprotoporphyrin inhibits the reaction [the compound results in increased expression of TNF protein] (PMID 21256160)
- cobaltiprotoporphyrin inhibits the reaction [the compound results in increased secretion of TNF protein] (PMID 33049506)
- cobaltous chloride promotes the reaction [the compound results in increased expression of TNF protein] (PMID 22472292)
- cordycepin inhibits the reaction [the compound results in increased expression of TNF mRNA] (PMID 16899239, 21607289, 25342887)
- cordycepin inhibits the reaction [the compound results in increased secretion of TNF protein] (PMID 25342887, 28962083)
- Coumarins analog inhibits the reaction [[Thioglycolates co-treated with the compound] results in increased expression of TNF protein] (PMID 25231984)
- Coumestrol inhibits the reaction [the compound results in increased expression of TNF protein] (PMID 21708076)
- CRT 0066101 inhibits the reaction [the compound results in increased expression of TNF mRNA] (PMID 37182445)
- CRT 0066101 inhibits the reaction [the compound results in increased expression of TNF protein] (PMID 37182445)
- Cryptoxanthins inhibits the reaction [the compound results in increased expression of TNF mRNA] (PMID 26686910)
- cudratricusxanthone A inhibits the reaction [the compound results in increased secretion of TNF protein] (PMID 31350693)
- Curcumin analog inhibits the reaction [the compound results in increased expression of TNF protein] (PMID 36156276)
- Curcumin inhibits the reaction [the compound results in increased expression of TNF mRNA] (PMID 19188055, 20712904)
- Curcumin inhibits the reaction [the compound results in increased expression of TNF protein] (PMID 19188055, 28063877)
- Curcumin inhibits the reaction [the compound results in increased secretion of TNF protein] (PMID 21782934, 38056805)
- cyanoginosin LR inhibits the reaction [the compound results in increased expression of TNF mRNA] (PMID 15712326)
- Cycloheximide promotes the reaction [the compound results in increased expression of TNF mRNA] (PMID 12185005)
- cynatratoside-C inhibits the reaction [the compound results in increased secretion of TNF protein] (PMID 29113806)
- cypermethrin inhibits the reaction [the compound results in increased expression of TNF mRNA] (PMID 29471534)
- Cytochalasin D inhibits the reaction [the compound results in increased expression of TNF mRNA] (PMID 8409756)
- Cytochalasin D inhibits the reaction [the compound results in increased secretion of TNF protein] (PMID 8409756)
- daidzein inhibits the reaction [the compound results in increased expression of TNF mRNA] (PMID 21945492)
- daidzein inhibits the reaction [the compound results in increased expression of TNF protein] (PMID 21945492)
- DCB-SLE1 inhibits the reaction [the compound results in increased secretion of TNF protein] (PMID 21677146)
- dehydroxymethylepoxyquinomicin inhibits the reaction [the compound results in increased expression of TNF] (PMID 21985376)
- delphinidin 3-O-glucopyranoside inhibits the reaction [the compound results in increased expression of TNF protein] (PMID 23731018)
- deoxynivalenol promotes the reaction [the compound results in increased expression of TNF mRNA] (PMID 10344227, 14644621, 16687389)
- deoxynivalenol promotes the reaction [the compound results in increased secretion of TNF protein] (PMID 11295263, 14644621)
- Dexamethasone inhibits the reaction [the compound results in increased activity of TNF protein] (PMID 26271896)
- Dexamethasone inhibits the reaction [the compound results in increased expression of and results in increased secretion of TNF protein] (PMID 35616142)
- Dexamethasone inhibits the reaction [the compound results in increased expression of TNF mRNA] (PMID 16880258, 18457866, 21511011)
- Dexamethasone inhibits the reaction [the compound results in increased expression of TNF protein] (PMID 16880258, 21951872, 24244327)
- Dexamethasone inhibits the reaction [the compound results in increased secretion of TNF protein] (PMID 22154906, 22185406, 27568862)
- Dexamethasone inhibits the reaction [[Shiga Toxin 2 co-treated with the compound] results in increased expression of TNF mRNA] (PMID 21731756)
- Dexmedetomidine inhibits the reaction [the compound results in increased expression of TNF protein] (PMID 38901789)
- Dexmedetomidine inhibits the reaction [the compound results in increased secretion of TNF protein] (PMID 30102002)
- [Dextran Sulfate co-treated with the compound] results in increased secretion of TNF protein (PMID 27611972)
- diallyl disulfide inhibits the reaction [[Ethanol co-treated with the compound] results in increased secretion of TNF protein] (PMID 35526736)
- diallyl trisulfide inhibits the reaction [the compound results in increased expression of and results in increased secretion of TNF protein] (PMID 25500681)
- diallyl trisulfide inhibits the reaction [the compound results in increased expression of TNF mRNA] (PMID 17448272, 25500681)
- diallyl trisulfide inhibits the reaction [the compound results in increased expression of TNF protein] (PMID 17448272)
- diaoxinxuekang inhibits the reaction [the compound results in increased expression of TNF mRNA] (PMID 26571085)
- Dichlororibofuranosylbenzimidazole affects the reaction [the compound results in increased expression of TNF mRNA] (PMID 12185005)
- Dichlororibofuranosylbenzimidazole inhibits the reaction [deoxynivalenol promotes the reaction [the compound results in increased secretion of TNF protein]] (PMID 11295263)
- [Diclofenac co-treated with the compound] results in increased secretion of TNF protein (PMID 17328244)
- dihydrotanshinone I inhibits the reaction [[the compound co-treated with benzyloxycarbonyl-valyl-alanyl-aspartic acid] results in increased expression of and results in increased secretion of TNF protein] (PMID 29496522)
- dihydrotanshinone I inhibits the reaction [the compound results in increased expression of and results in increased secretion of TNF protein] (PMID 29496522)
- Dimaprit inhibits the reaction [the compound results in increased expression of TNF protein] (PMID 9088875)
- dimemorfan inhibits the reaction [the compound results in increased expression of TNF protein] (PMID 18500357)
- dimethylacetamide inhibits the reaction [the compound results in increased secretion of TNF protein] (PMID 27782292)
- Dinitrochlorobenzene inhibits the reaction [the compound results in increased secretion of TNF protein] (PMID 21782934)
- diosmetin inhibits the reaction [the compound results in increased secretion of TNF protein] (PMID 16934226)
- Donepezil inhibits the reaction [the compound results in increased expression of TNF protein] (PMID 34874107)
- dorsomorphin inhibits the reaction [the compound results in increased expression of TNF protein] (PMID 22025971)
- dorsomorphin inhibits the reaction [Metformin inhibits the reaction [the compound results in increased expression of TNF protein]] (PMID 28096963)
- dorsomorphin promotes the reaction [[4-hydroxy-3-(4-(2-hydroxyphenyl)phenyl)-6-oxo-7H-thieno(2,3-b)pyridine-5-carbonitrile co-treated with the compound] results in increased expression of TNF protein] (PMID 28096963)
- Dronabinol inhibits the reaction [the compound results in increased expression of and results in increased secretion of TNF protein] (PMID 26824325)
- [Drugs, Chinese Herbal co-treated with niuhuang] inhibits the reaction [the compound results in increased expression of TNF mRNA] (PMID 23256447)
- Drugs, Chinese Herbal inhibits the reaction [the compound results in increased expression of TNF mRNA] (PMID 20558268)
- Drugs, Chinese Herbal inhibits the reaction [the compound results in increased expression of TNF protein] (PMID 34874107)
- epigallocatechin gallate inhibits the reaction [the compound results in increased expression of TNF protein] (PMID 36056792)
- eriodictyol inhibits the reaction [the compound results in increased expression of TNF mRNA] (PMID 21544733)
- eriodictyol inhibits the reaction [the compound results in increased expression of TNF protein] (PMID 21544733, 31860763)
- Esculin inhibits the reaction [the compound results in increased secretion of TNF protein] (PMID 39142713)
- Estradiol inhibits the reaction [the compound results in increased expression of TNF protein] (PMID 11063824)
- Estradiol promotes the reaction [the compound results in increased expression of TNF mRNA] (PMID 15256495)
- Estriol affects the reaction [the compound results in increased expression of TNF mRNA] (PMID 8979148)
- Estriol inhibits the reaction [the compound results in increased expression of TNF protein] (PMID 11063824)
- Estriol promotes the reaction [the compound results in increased expression of TNF protein] (PMID 8979148)
- Estrogens inhibits the reaction [the compound results in increased expression of TNF mRNA] (PMID 17850464)
- Estrogens inhibits the reaction [the compound results in increased expression of TNF protein] (PMID 17850464)
- [Ethanol co-treated with the compound] results in increased expression of TNF mRNA (PMID 31711802)
- [Ethanol co-treated with the compound] results in increased expression of TNF protein (PMID 31711802)
- [Ethanol co-treated with the compound] results in increased secretion of TNF protein (PMID 35526736)
- Ethanol promotes the reaction [the compound results in increased expression of TNF mRNA] (PMID 20052772)
- [ethion co-treated with the compound] results in increased expression of TNF protein (PMID 30225615)
- [ethyl 6-(N-(2-chloro-4-fluorophenyl)sulfamoyl)cyclohex-1-ene-1-carboxylate co-treated with cordycepin] inhibits the reaction [the compound results in increased expression of TNF mRNA] (PMID 25342887)
- [ethyl 6-(N-(2-chloro-4-fluorophenyl)sulfamoyl)cyclohex-1-ene-1-carboxylate co-treated with cordycepin] inhibits the reaction [the compound results in increased expression of TNF protein] (PMID 25342887)
- [ethyl 6-(N-(2-chloro-4-fluorophenyl)sulfamoyl)cyclohex-1-ene-1-carboxylate co-treated with cordycepin] inhibits the reaction [the compound results in increased secretion of TNF protein] (PMID 25342887)
- [ethyl 6-(N-(2-chloro-4-fluorophenyl)sulfamoyl)cyclohex-1-ene-1-carboxylate co-treated with diallyl trisulfide] inhibits the reaction [the compound results in increased expression of TNF mRNA] (PMID 25500681)
- ethyl 6-(N-(2-chloro-4-fluorophenyl)sulfamoyl)cyclohex-1-ene-1-carboxylate inhibits the reaction [the compound results in increased expression of and results in increased secretion of TNF protein] (PMID 25500681)
- ethyl 6-(N-(2-chloro-4-fluorophenyl)sulfamoyl)cyclohex-1-ene-1-carboxylate inhibits the reaction [the compound results in increased expression of TNF mRNA] (PMID 16373689, 25500681)
- ethyl 6-(N-(2-chloro-4-fluorophenyl)sulfamoyl)cyclohex-1-ene-1-carboxylate inhibits the reaction [the compound results in increased secretion of TNF protein] (PMID 16373689)
- ethyl 6-(N-(2-chloro-4-fluorophenyl)sulfamoyl)cyclohex-1-ene-1-carboxylate promotes the reaction [diallyl trisulfide inhibits the reaction [the compound results in increased secretion of TNF protein]] (PMID 25500681)
- [Ethylene Chlorohydrin co-treated with the compound] results in increased expression of TNF mRNA (PMID 31499194)
- ethyl N-allyl-N-(2-methyl-3-(4-(4-amidinophenoxycarbonyl)phenyl)propenoyl)aminoacetate methanesulfonate inhibits the reaction [the compound results in increased expression of TNF mRNA] (PMID 20023007)
- ethyl N-allyl-N-(2-methyl-3-(4-(4-amidinophenoxycarbonyl)phenyl)propenoyl)aminoacetate methanesulfonate inhibits the reaction [the compound results in increased expression of TNF protein] (PMID 20023007)
- ethyl pyruvate inhibits the reaction [the compound results in increased expression of TNF protein] (PMID 21316417)
- Eugenol inhibits the reaction [the compound results in increased expression of TNF mRNA] (PMID 12963494)
- Eugenol inhibits the reaction [the compound results in increased expression of TNF protein] (PMID 12963494)
- evodiamine inhibits the reaction [the compound results in increased expression of TNF mRNA] (PMID 34401976)
- evodiamine inhibits the reaction [the compound results in increased expression of TNF protein] (PMID 34401976)
- Fast Green FCF inhibits the reaction [the compound results in increased expression of TNF protein] (PMID 31139084)
- [Fenofibrate co-treated with Alitretinoin] inhibits the reaction [the compound results in increased secretion of TNF protein] (PMID 15968640)
- Fenofibrate inhibits the reaction [the compound results in increased expression of TNF mRNA] (PMID 21300114)
- Fenofibrate inhibits the reaction [the compound results in increased secretion of TNF protein] (PMID 15968640)
- [Fenoprofen co-treated with the compound] results in increased secretion of TNF protein (PMID 17328244)
- ferulic acid inhibits the reaction [the compound results in increased expression of TNF protein] (PMID 33140555)
- fidarestat inhibits the reaction [the compound results in increased expression of TNF mRNA] (PMID 22253906)
- fidarestat inhibits the reaction [the compound results in increased expression of TNF protein] (PMID 22253906)
- flavokawain A inhibits the reaction [the compound results in increased expression of TNF mRNA] (PMID 23727179)
- flavokawain A inhibits the reaction [the compound results in increased expression of TNF protein] (PMID 23727179)
- Flavones inhibits the reaction [the compound results in increased expression of TNF] (PMID 18720166)
- Flavonols inhibits the reaction [the compound results in increased expression of TNF] (PMID 18720166)
- Fluoxetine inhibits the reaction [the compound results in increased expression of TNF mRNA] (PMID 21575647)
- Fluoxetine inhibits the reaction [the compound results in increased expression of TNF protein] (PMID 36169195)
- Fluoxetine inhibits the reaction [the compound results in increased secretion of TNF protein] (PMID 21575647)
- Flurbiprofen analog promotes the reaction [the compound results in increased secretion of TNF protein] (PMID 10903797)
- Folic Acid inhibits the reaction [the compound results in increased expression of TNF] (PMID 24177262)
- Folic Acid inhibits the reaction [the compound results in increased expression of TNF mRNA] (PMID 21528358)
- Folic Acid inhibits the reaction [the compound results in increased secretion of TNF protein] (PMID 21528358)
- formononetin inhibits the reaction [the compound results in increased expression of TNF mRNA] (PMID 39855309)
- formononetin inhibits the reaction [the compound results in increased secretion of TNF protein] (PMID 39855309)

Compound: Lipopolysaccharides (MeSH D008070)
